EC 2.7.9.3: selenide, water dikinase (BRENDA) (part 3 of 4)

Variants:
- characterization and phenotype of a natural occuring selD mutant SelDptuf, which is lethal at larval stage, the mutant enzyme interferes with the synthesis of selenoproteins and induces apoptosis; Drosophila melanogaster [Serras 2001]
- construction of an N-terminal truncation mtant enzyme lacking the first 69 amino acids, DELTAN-LmSPS2; Leishmania major [Faim 2013]
- construction of an N-terminally truncated SPS mutant lacking 25 amino acid residues, i.e SPS-DELTAN; Aquifex aeolicus [Matsumoto 2008]
- generation of a Sps1 knockout mouse with systemic isozyme SPS1 deficiency via C57BL/6 x 129/SvJae embryonic stem cell electroporation. Embryonic lethality of the Sps1-/- mice. Targeted removal of SPS1 in F9 cells, a mouse embryonal carcinoma cell line, phenotype, overview. Construction of a knockdown-resistant (rescue) SPS1 expression vector via three silent point mutations that are introduced into the shRNA target sequence by two-step PCR; Mus musculus [Tobe 2016]
- knockdown of SPS1 has no effect. Transfection of SPS1 into SPS2-knockdown cells cannot restore selenoprotein biosynthesis/SPS2 function; Mus musculus [Xu 2007a]
- knockdown of SPS2 in NIH3T3 cells using small interfering RNA results in severely impaired selenoprotein biosynthesis. Transfection of SPS2 into SPS2-knockdown cells restores selenoprotein biosynthesis, but expression of SPS1 cannot complement SPS2 function; Mus musculus [Xu 2007a]
- mutation of the Sec moiety in SPS2 to Cys results in low enzyme activity of the mutant compared to the wild-type enzyme; Mus musculus [Xu 2007b]
- selD mutant SelDptuf is less resistant to reactive oxygen species, paraquat and H2O2, compared to the wild-type; Drosophila melanogaster [Morey 2003]
- the SPS2 mutant strain, which contains a P element transposon insertion in the 5th exon of the SPS2 gene and causes a hypomorphic allele, is back-crossed with w1118 control flies for six generations to equilibrate the genetic background; Drosophila melanogaster [Li 2016]
- C13S (site-directed mutagenesis, inactive mutant, the activity cannot be recovered by the NifS-like protein); Aquifex aeolicus [Itoh 2008]
- C17S (catalytically inactive mutant); Escherichia coli [Preabrazhenskaya 2009]
- C17S (in mutants C17S and C19S the binding of MnATP2- is unaffected by Zn2+); Escherichia coli [Kim 1994]
- C17S (no catalytic activity); Escherichia coli [Kim 1993, Liu 1997a]
- C17S (site-directed mutagenesis, inactive mutant, the activity can be recovered by the NifS-like protein); Aquifex aeolicus [Itoh 2008]
- C17S/C19S (no catalytic activity); Escherichia coli [Kim 1993, Liu 1997a]
- C19S; Escherichia coli [Kim 1993]
- C19S (in mutants C17S and C19S the binding of MnATP2- is unaffected by Zn2+); Escherichia coli [Kim 1994]
- C19S (unaltered catalytic activity); Escherichia coli [Liu 1997a]
- C42A (site-directed mutagenesis); Trypanosoma brucei [Sculaccio 2008]
- C46A (site-directed mutagenesis); Leishmania major [Sculaccio 2008]
- D227A (inactive); Escherichia coli [Noinaj 2012]
- D51A (inactive); Escherichia coli [Noinaj 2012]
- D68A (inactive); Escherichia coli [Noinaj 2012]
- D91A (inactive); Escherichia coli [Noinaj 2012]
- E197D (site-directed mutagenesis); Escherichia coli [Preobrazhenskaya 2013]
- G18V (70% reduced activity, 4fold-increase in the Km-value for ATP compared to that of the wild type enzyme); Escherichia coli [Kim 1993]
- G269C (site-directed mutagenesis, reduced activity, slightly reduced ATP binding); Homo sapiens [Low 1995]
- G271R (site-directed mutagenesis, reduced activity, slightly reduced ATP binding); Homo sapiens [Low 1995]
- G274A (site-directed mutagenesis, reduced activity and ATP binding); Homo sapiens [Low 1995]
- G274D (site-directed mutagenesis, reduced activity, no ATP binding); Homo sapiens [Low 1995]
- G274V (site-directed mutagenesis, no activity and ATP binding); Homo sapiens [Low 1995]
- H13N (unaltered activity level, no substantially altered Km-value for ATP compared to that of the wild type enzyme); Escherichia coli [Kim 1993]
- H275N (site-directed mutagenesis, reduced activity, no ATP binding); Homo sapiens [Low 1995]
- H275Y (site-directed mutagenesis, increased catalytic activity and ATP binding); Homo sapiens [Low 1995]
- K16A (site-directed mutagenesis, inactive mutant); Aquifex aeolicus [Itoh 2008]
- K20Q (no catalytic activity); Escherichia coli [Kim 1993]
- K20R (nearly no remaining activity); Escherichia coli [Kim 1993]
- N79A (site-directed mutagenesis, the mutation enhances the ATP consumption by about 3fold compared to the wild-type enzyme); Aquifex aeolicus [Itoh 2008]
- N87A (inactive); Escherichia coli [Noinaj 2012]
- Sec60C (site-directed mutagenesis, the in-frame opal codon for Sec60 is altered to Cys-coding TGT in mutant Sephs2U60C, the substitution of active site Sec with Cys does not significantly perturb the catalytic function of the His6-tagged human Sephs2); Homo sapiens [Kamada 2016]
- Sec63C (site-directed mutagenesis, SPS2 mutant Sec63Cys catalyzes the selenide-dependent synthesis of selenophosphate); Mus musculus [Abe 2008]
- SPS238 (C-terminally truncated mutant containing the N-terminal 238 amino acids of the 348-amino-acid protein); Escherichia coli [Preabrazhenskaya 2009]
- SPS262 (C-terminally truncated mutant containing the N-terminal 262 amino acids of the 348-amino-acid protein); Escherichia coli [Preabrazhenskaya 2009]
- SPS332 (C-terminally truncated mutant containing the N-terminal 332 amino acids of the 348-amino-acid protein); Escherichia coli [Preabrazhenskaya 2009]
- T29C (site-directed mutagenesis, the Thr29Cys mutant of SPS1 exhibits SPS activity); Mus musculus [Abe 2008]

Subunits:
- SPS is a two-domain alpha/beta protein, with domain folds that are homologous to those of PurM superfamily proteins; Aquifex aeolicus [Matsumoto 2008]
- x * 33000, SPS2, SDS-PAGE, x * 35589, SPS2 isozyme 1, sequence calculation, x * 41768, SPS2 isozyme 2, sequence calculation; Bos taurus [Furumiya 2007]
- x * 36000, Sel1; Peptoclostridium acidaminophilum [Gursinsky 2008]
- x * 36152, calculated from sequence; Methanococcus maripaludis [Stock 2010]
- x * 44700, recombinant His6-tagged enzyme, SDS-PAGE; Leishmania major [Faim 2013]
- x * 45000, recombinant His6-tagged enzyme, SDS-PAGE; Trypanosoma brucei brucei [Faim 2013]
- x * 45500, calculated from amino acid sequence; Penaeus monodon [Yeh 2012]
- dimer (2 * 31000-34000, about, sequence calculation and analytical ultracentrifugation); Aquifex aeolicus [Matsumoto 2008]
- dimer (2 * 42700, about, sequence calculation, 2 * 45000, recombinant SelD, SDS-PAGE); Leishmania major [Sculaccio 2008]
- dimer (2 * 43000, about, sequence calculation, 2 * 45000, recombinant SelD, SDS-PAGE); Trypanosoma brucei [Sculaccio 2008]
- dimer (4 * 37500, SDS-PAGE, in solution, the recombinant SPS exists as a dimer with two active sites capable of ATP binding in each subunit); Escherichia coli [Preobrazhenskaya 2013]
- dimer (sedimentation velocity analysis); Escherichia coli [Noinaj 2012]
- hexamer (6 * 31000-34000, about, crystal structure); Aquifex aeolicus [Matsumoto 2008]
- homodimer; Homo sapiens [Wang 2009]
- monomer (application of immunoblot assay to extracts after SDS-PAGE); Rattus norvegicus [Kim 1995]
- oligomer (selenocysteine synthase (SEPSECS), SECp43, and selenophosphate synthetases SEPHS1 and SEPHS2 form oligomers in eukaryotic cells); Homo sapiens [Oudouhou 2017]
- tetramer (4 * 37500, SDS-PAGE, the enzyme SPS seems to exist in a form of tetramer in given reaction conditions, in accordance with the concentration stoichiometry of 4 mol of TNP-ATP to 1 mole of recombinant protein, molecular structure modelling); Escherichia coli [Preobrazhenskaya 2013]

Molecular weight:
- 100000 Da (about, gel filtration); Trypanosoma brucei, Leishmania major [Sculaccio 2008]
- 204000 Da (crystal structure); Aquifex aeolicus [Matsumoto 2008]
- 25000 Da (mutant SPS238); Escherichia coli [Preabrazhenskaya 2009]
- 29000 Da (mutant SPS262); Escherichia coli [Preabrazhenskaya 2009]
- 33000 Da (SDS-PAGE); Bos taurus [Zhang 2008a]
- 33000 Da (x * 33000, SPS2, SDS-PAGE, x * 35589, SPS2 isozyme 1, sequence calculation, x * 41768, SPS2 isozyme 2, sequence calculation); Bos taurus [Furumiya 2007]
- 34000 Da (mutant SPS332); Escherichia coli [Preabrazhenskaya 2009]
- 35589 Da (x * 33000, SPS2, SDS-PAGE, x * 35589, SPS2 isozyme 1, sequence calculation, x * 41768, SPS2 isozyme 2, sequence calculation); Bos taurus [Furumiya 2007]
- 35590 Da (calculated from amino acid sequence); Bos taurus [Zhang 2008a]
- 36000 Da (x * 36000, Sel1); Peptoclostridium acidaminophilum [Gursinsky 2008]
- 36152 Da (x * 36152, calculated from sequence); Methanococcus maripaludis [Stock 2010]
- 37000 Da; Escherichia coli [Walker 1998, Na 2018]
- 37500 Da; Escherichia coli [Preobrazhenskaya 2013]
- 41768 Da (x * 33000, SPS2, SDS-PAGE, x * 35589, SPS2 isozyme 1, sequence calculation, x * 41768, SPS2 isozyme 2, sequence calculation); Bos taurus [Furumiya 2007]
- 42700 Da (2 * 42700, about, sequence calculation, 2 * 45000, recombinant SelD, SDS-PAGE); Leishmania major [Sculaccio 2008]
- 43000 Da (2 * 43000, about, sequence calculation, 2 * 45000, recombinant SelD, SDS-PAGE); Trypanosoma brucei [Sculaccio 2008]
- 44700 Da; Leishmania major [Faim 2013]
- 45000 Da; Trypanosoma brucei brucei [Faim 2013]
- 45000 Da (2 * 42700, about, sequence calculation, 2 * 45000, recombinant SelD, SDS-PAGE); Leishmania major [Sculaccio 2008]
- 45000 Da (2 * 43000, about, sequence calculation, 2 * 45000, recombinant SelD, SDS-PAGE); Trypanosoma brucei [Sculaccio 2008]
- 45500 Da (x * 45500, calculated from amino acid sequence); Penaeus monodon [Yeh 2012]
- 63000 Da (about, analytical ultracentrifugation); Aquifex aeolicus [Matsumoto 2008]
- 68200 Da (about, sequence calculation); Aquifex aeolicus [Matsumoto 2008]

pH optimum:
- 7 (2'(3')-O-(2,4,6-trinitrophenyl)-ATP binding to wild-type and mutant SPS); Escherichia coli [Preabrazhenskaya 2009]
- 7.2 (assay at); Trypanosoma brucei, Leishmania major [Sculaccio 2008]
- 7.2-9; Escherichia coli [Veres 1994a]
- 7.4 (assay at); Mus musculus, Escherichia coli, Caenorhabditis elegans, Drosophila melanogaster [Abe 2008, Xu 2007c]
- 8 (activity assay); Escherichia coli [Preabrazhenskaya 2009]

Temperature optimum:
- 30 °C (assay at); Trypanosoma brucei, Leishmania major [Sculaccio 2008]
- 37 °C (activity assay); Escherichia coli [Preabrazhenskaya 2009]
- 37 °C (assay at); Escherichia coli, Salmonella enterica subsp. enterica serovar Typhimurium, Rattus norvegicus, Methanococcus vannielii, Mus musculus, Haemophilus influenzae, Caenorhabditis elegans, Drosophila melanogaster [Veres 1994a, Veres 1994b, Veres 1992, Kim 1995, Kim 1993, Kim 1997, Lacourciere 1999, Abe 2008, Xu 2007c]

pI:
- 4.9 (calculated from amino acid sequence); Penaeus monodon [Yeh 2012]
- 5.2 (wild-type enzyme); Escherichia coli [Preabrazhenskaya 2009]
- 5.78 (mutant SPS262); Escherichia coli [Preabrazhenskaya 2009]
- 5.83 (isoelectric focusing, recombinant His6-tagged enzyme); Leishmania major [Faim 2013]
- 5.98 (isoelectric focusing, recombinant His6-tagged enzyme); Trypanosoma brucei brucei [Faim 2013]
- 6.05 (isoelectric focusing, recombinant enzyme); Leishmania major [Sculaccio 2008]
- 6.34 (isoelectric focusing, recombinant enzyme); Trypanosoma brucei [Sculaccio 2008]

pH stability:
- 5 (22°C, 10 min, stable); Escherichia coli [Veres 1994a]

Thermal stability:
- 22 °C (pH 5, 10 min, stable); Escherichia coli [Veres 1994a]
- 60 °C (pH 7.2, aerobic conditions, 5 min, stable); Escherichia coli [Veres 1994a]
- 70 °C (pH 7.2, aerobic conditions, 5 min, complete inactivation); Escherichia coli [Veres 1994a]

Stability:
- 3 mM H2O2, pH 7.2, in absence of DTT and EDTA, 50% loss of activity; Escherichia coli [Veres 1994a]
- concentration-dependent inactivation; Haemophilus influenzae, Escherichia coli [Lacourciere 1999]
- labile in 0.12% sucrose monolaurate, 1% sodium cholate, and 0.2 M sodium thiocyanate, slightly stable in 2% MEGA-9, 1% sodium deoxycholate, 1% nonidet P-40 and 1% polyoxyethylene 9 lauryl ether; Bos taurus [Zhang 2008a]

Storage:
- -80°C, in 0.2 M Hepes buffer at pH 6.8, less than one year, stable; Bos taurus [Zhang 2008a]
- -80°C, stable for 1 year; Escherichia coli [Veres 1994a]

Organic solvents:
- Triton X-100 (slightly stable in 1% (v/v) Triton X-100); Bos taurus [Zhang 2008a]
- urea (labile in 2 M urea); Bos taurus [Zhang 2008a]

Crystal structure:
- mutant enzyme C17S in apo form, hanging drop vapor diffusion method, using 50 mM Tris-HCl (pH 8.25), 50 mM MgCl2, and 32% (w/v) PEG MME 550; Escherichia coli [Noinaj 2012]
- purified recombinant truncated mutant enzyme SPS-DELTAN, mixing of 0.001 ml of protein solution, containing 9.9 mg/ml protein in 20 mM Tris-HCl, pH 8.0, 2 mM dithiothreitol, and 150 mM NaCl, with 0.001 ml of a reservoir solution containing 100 mM Na HEPES, pH 7.1, 50% 2-methyl-2,4-pentanediol, 200 mM ammonium phosphate, and 50 mM ammonium sulfate and equilibrating this mixture against 0.5 ml reservoir solution at 20°C, X-ray diffraction structure determination and analysis at 2.0 A resolution, hexameric crystal structure; Aquifex aeolicus [Matsumoto 2008]
- recombinant His6-tagged enzyme, from 0.1 M trisodium citrate, pH 5.6, 17% w/v, PEG 3350 using the microbatch method, 2 months, X-ray diffraction structure determination and analysis at 3.40 A resolution; Trypanosoma brucei brucei [Faim 2013]
- SPS2 free or with bound alpha/beta-methylene ATP, X-ray diffraction structure determination and analysis at 1.98-2.1 A resolution, molecular replacement; Aquifex aeolicus [Itoh 2008]
- the crystal structures of selenophosphate synthetase 1 and of selenophosphate synthetase 1 complexed with AMPCP and K+ are solved to a resolution of 2.0 and 1.9 A, respectively; Homo sapiens [Wang 2009]
- the recombinant full-length enzyme cannot be crystallized, but the DELTAN-LmSPS2, which lacks residues 1-69, is efficiently crystallized, from 0.2 M ammonium sulfate, 0.1 M trisodium citrate, pH 5.2, and 21% w/v PEG 4000, 3 days, X-ray diffraction structure determination and analysis at 1.88 A resolution; Leishmania major [Faim 2013]

Cloning:
- a single SPS gene, phylogenetic analysis; Ciona intestinalis [Mariotti 2015]
- DNA and amino acid sequence determination and analysis of SPS1; Mus musculus [Xu 2007a]
- DNA and amino acid sequence determination and analysis of SPS2, complementation of SPS2 knockout NIH3T3 cells by expression of SPS2; Mus musculus [Xu 2007a]
- DNA sequence determination and analysis; Homo sapiens [Guimaraes 1996]
- DNA sequence determination and analysis, chromosomal mapping, expression in COS-7 cells as FLAG tagged enzyme; Mus musculus [Guimaraes 1996]
- expressed in CHO-K1 cells; Gallus gallus [Han 2012]
- expressed in Escherichia coli BL21(DE3) cells; Penaeus monodon, Escherichia coli [Yeh 2012, Noinaj 2012]
- expression analysis for SPS2 and selenoproteins, overview; Mus musculus [Hoffmann 2007]
- expression in Escherichia coli; Trypanosoma cruzi, Leishmania major [da Silva 2020]
- expression in Eschetrichia coli; Trypanosoma brucei brucei [da Silva 2020]
- expression in Spodoptera frugiperda Sf9 insect cells via baculovirus infection, expression as N-FLAG tagged protein; Mus musculus [Kim 1997]
- expression in strain BL21(DE3); Escherichia coli [Kim 1995]
- expression of His-tagged SPS1 and of His-tagged SPS2 mutant Sec69Cys in Escherichia coli strain Rosetta (DE3); Mus musculus [Abe 2008]
- expression of trigger factor-fused SPS2 in Escherichia coli; Aquifex aeolicus [Itoh 2008]
- expression of truncated mutant enzyme SPS-DELTAN in Escherichia coli; Aquifex aeolicus [Matsumoto 2008]
- gene ptuf/SelD or SPS1, genetic structure analysis, SPS1-UGA might perhaps be translated by a readthrough mechanism not involving Sec insertion. In this respect, there is growing evidence for abundant stop codon readthrough in insects, with UGA being the most frequently observed readthrough codon in Drosophila; Drosophila melanogaster [Mariotti 2015]
- gene selD, DNA and amino acid sequence determination and analysis of enzymes from Escherichia coli strains DH5alpha-T1 AND BL21-Gold (DE3), that differ in position 14 and 197, and compared to the DNA sequence from Escherichia coli strain K-12, recombinant overexpression of wild-type and mutant enzymes in Escherichia coli strain BL21-Gold (DE3); Escherichia coli [Preobrazhenskaya 2013]
- gene selD, DNA and amino acid sequence determination and analysis, genomic location, phylogenetic analysis and multiple sequence alignment, genes involved in selenium utilization, overview; Enterococcus faecalis [Zhang 2008b]
- gene selD, DNA and amino acid sequence determination and analysis, overexpression in Escherichia coli strain BL21(DE3), and functional complementation of Escherichia coli SelD deletion strain WL400; Trypanosoma brucei, Leishmania major [Sculaccio 2008]
- gene selD, DNA and amino acid sequence determination and analysis, phylogenetic profiling; Escherichia coli, Enterococcus faecalis, Haloarcula marismortui, Clostridioides difficile [Haft 2008]
- gene selD, DNA sequence determination and analysis, subcloning and transient expression in enzyme deficient Escherichia coli resulting in poor complemetation of the bacteria by the human gene, and expression in mammalian HtTA cells together with human type I iodothyronine 5'-deiodinase and Xenopus tRNASeC; Homo sapiens [Low 1995]
- gene selD, expression of SelD1 alone in Escherichia coli results in low selenophosphate synthetase activity in the wild-type strain XL1-Blue, an Escherichia coli SelB mutant strain WL81300 does not show any selenophosphate synthetase activity. Co-expression of SelB, SelC, and SelD from Eubacterium acidaminophilum leads to production of selenocystein containing proteins, selenoprotein synthesis in Escherichia coli requires the products of the genes selA, selB, selC, and selD; Peptoclostridium acidaminophilum [Gursinsky 2008]
- gene seld-1, genetic structure analysis; Caenorhabditis elegans [Mariotti 2015]
- gene selD/sps1, DNA and amino acid sequence determination and analysis, the gene is actually translated in male accessory glands of the selenoprotein-less ant Cardiocondyla obscurior; Cardiocondyla obscurior [Fuessl 2014]
- gene Sephs2, recombinant expression of C-terminally His6-tagged enzyme mutant Sephs2U60C in Escherichia coli Rosetta (DE3) pLysS; Homo sapiens [Kamada 2016]
- gene SPS, phylogenetic analysis; Oikopleura dioica, Molgula tectiformis [Mariotti 2015]
- gene Sps1, located on chromosome 2, expression anaysis; Mus musculus [Tobe 2016]
- gene sps2, DNA and amino acid sequence determination and analysis, phylogenetic analysis, sequence comparison, expression in Escherichia coli strain BL21(DE3); Escherichia coli, Caenorhabditis elegans, Mus musculus, Drosophila melanogaster [Xu 2007c]
- gene SPS2, gene expression profiles of the knockdown of SPS2 in larval and adult stages, quantitative real-time PCR enzyme exxpression analysis in wild-type and mutant strains, detailed overview; Drosophila melanogaster [Li 2016]
- gene SPS2, phylogenetic analysis; Botryllus schlosseri [Mariotti 2015]
- into the vector pCR2.1 and subsequently into pKK233.2 for expression in Escherichia coli MB08 cells; Escherichia coli [Preabrazhenskaya 2009]
- into the vector pET28a for expression in Escherichia coli Rosetta DE3 cells; Homo sapiens [Wang 2009]
- NIH3T3 cells are stably transfected with the Tet-on U6 control construct or the Tet-siSPS2 construct and grown in the presence or absence of doxycycline for 3 d to induce SPS2 knockdown, then transiently transfected with pTriEX expression vector or the expression vector encoding SPS2 wild-type gene or SPS2 knock-in gene, SPS2 overexpression and functional restoration; Mus musculus [Yoo 2007]
- overexpression in Escherichia coli strain BL21; Haemophilus influenzae [Lacourciere 1999]
- overexpression of the wild-type enzyme in motoneurons does not extend longevity; Drosophila melanogaster [Morey 2003]
- recombinant expression of His6-tagged enzyme with a thrombin-cleavage site in Escherichia coli strain BL21(DE3); Leishmania major, Trypanosoma brucei brucei [Faim 2013]
- the mutated sps2 gene, which contains cysteine in the place of the TGA encoded selenocysteine in the wild-type, is expressed in Escherichia coli selD deficient mutant, MB08. Like the Escherichia coli wild-type selD gene, the mutant spos2 gene complements the selD mutation. Replacement of Cys with either Ala, Ser, or Thr results in a loss of ability to complement the selD mutation; Mus musculus [Kim 1999]
- the open reading frame of Dsps2 mRNA is interrupted by a UGA stop codon. The 3'-UTR contains a mammalian-like Sec insertion sequence which causes translation readthrough in both transfected Drosophila cells and transgenic embryos; Drosophila melanogaster [Hirosawa-Takamori 2000]

References:
[Veres 1994a] Veres, Z.; Kim, I.Y.; Scholz, T.D.; Stadtman, T.C. Selenophosphate synthetase. Enzyme properties and catalytic reaction (1994), J. Biol. Chem., 269, 10597-10603.
[Veres 1994b] Veres, Z.; Stadtman, T.C. A purified selenophosphate-dependent enzyme from Salmonella typhimurium catalyzes the replacement of sulfur in 2-thiouridine residues in tRNAs with selenium (1994), Proc. Natl. Acad. Sci. USA, 91, 8092-8096.
[Walker 1998] Walker, H.; Ferretti, J.A.; Stadtman, T.C. Isotope exchange studies on the Escherichia coli selenophosphate synthetase mechanism (1998), Proc. Natl. Acad. Sci. USA, 95, 2180-2185.
[Veres 1992] Veres, Z.; Tsai, L.; Scholz, T.D.; Politino, M.; Balaban, R.S.; Stadtman, T.C Synthesis of 5-methylaminomethyl-2-selenouridine in tRNAs: 31P NMR studies show the labile selenium donor synthesized by the selD gene product contains selenium bonded to phosphorus (1992), Proc. Natl. Acad. Sci. USA, 89, 2975-2979.
[Kim 1994] Kim, I.Y.; Stadtman, T.C. Effects of monovalent cations and divalent metal ions on Escherichia coli selenophosphate synthetase (1994), Proc. Natl. Acad. Sci. USA, 91:, 7326-7329.
[Kim 1995] Kim, I.Y.; Stadtman, T.C. Selenophosphate synthetase: detection in extracts of rat tissues by immunoblot assay and partial purification of the enzyme from the archaeon Methanococcus vannielii (1995), Proc. Natl. Acad. Sci. USA, 92, 7710-7713.
[Kim 1993] Kim, I.Y.; Veres, Z.; Stadtman, T.C. Biochemical analysis of Escherichia coli selenophosphate synthetase mutants (1993), J. Biol. Chem., 268, 27020-27025.
[Low 1995] Low, S.C.; Harney, J.W.; Berry, M.J. Cloning and functional characterization of human selenophosphate synthetase, an essential component of selenoprotein synthesis (1995), J. Biol. Chem., 270, 21659-21664.
[Kim 1997] Kim, I.Y.; Guimaraes, M.J.; Zlotnik, A.; Bazan, J.F.; Stadtman, T.C. Fetal mouse selenophosphate synthetase 2 (SPS2): Characterization of the cysteine mutant form overproduced in a baculovirus-insect cell system (1997), Proc. Natl. Acad. Sci. USA, 94, 418-421.
[Liu 1997a] Liu, S.Y.; Stadtman, T.C. Selenophosphate synthetase: enzyme labeling studies with [gamma-32P]ATP, [beta-32P]ATP, [8-14C]ATP, and [75Se]selenide (1997), Arch. Biochem. Biophys., 341, 353-359.
[Lacourciere 1999] Lacourciere, G.M.; Stadtman, T.C. Catalytic properties of selenophosphate synthetases: comparison of the selenocysteine-containing enzyme from Haemophilus influenzae with the corresponding cysteine-containing enzyme from Escherichia coli (1999), Proc. Natl. Acad. Sci. USA, 96, 44-48.
[Guimaraes 1996] Guimaraes, M.J.; Peterson, D.; Vicari, A.; Cocks, B.G.; Copeland, N.G.; Gilbert, D.J.; Jenkins, N.A.; Ferrick, D.A.; Kastelein, R.A.; Bazan, J.F.; Zlotnik, A. Identification of a novel selD homolog from eukaryotes, bacteria, and archaea: Is there an autoregulatory mechanism in selenocysteine metabolism? (1996), Proc. Natl. Acad. Sci. USA, 93, 15086-15091.
[Serras 2001] Serras, F.; Morey, M.; Alsina, B.; Baguna, J.; Corominas, M. The Drosophila selenophosphate synthetase (selD) gene is required for development and cell proliferation (2001), Biofactors, 14, 143-149.
[Morey 2003] Morey, M.; Serras, F.; Corominas, M. Halving the selenophosphate synthetase gene dose confers hypersensitivity to oxidative stress in Drosophila melanogaster (2003), FEBS Lett., 534, 111-114.
[Hirosawa-Takamori 2000] Hirosawa-Takamori, M.; Jackle, H.; Vorbruggen, G. The class 2 selenophosphate synthetase gene of Drosophila contains a functional mammalian-type SECIS (2000), EMBO Rep., 1, 441-446.
[Kim 1999] Kim, T.S.; Yu, M.H.; Chung, Y.W.; Kim, J.; Choi, E.J.; Ahn, K.; Kim, I.Y. Fetal mouse selenophosphate synthetase 2 (SPS2): biological activities of mutant forms in Escherichia coli (1999), Mol. Cells, 9, 422-428.
[Xu 2007a] Xu, X.M.; Carlson, B.A.; Irons, R.; Mix, H.; Zhong, N.; Gladyshev, V.N.; Hatfield, D.L. Selenophosphate synthetase 2 is essential for selenoprotein biosynthesis (2007), Biochem. J., 404, 115-120.
[Zhang 2008a] Zhang, C.; Meng, Q.; Gai, J.; Yu, D. Cloning and functional characterization of an O-acetylserine(thiol)lyase-encoding gene in wild soybean (Glycine soja) (2008), Mol. Biol. Rep., 35, 527-534.
[Matsumoto 2008] Matsumoto, E.; Sekine, S.; Akasaka, R.; Otta, Y.; Katsura, K.; Inoue, M.; Kaminishi, T.; Terada, T.; Shirouzu, M.; Yokoyama, S. Structure of an N-terminally truncated selenophosphate synthetase from Aquifex aeolicus (2008), Acta Crystallogr. Sect. F, F64, 453-458.
[Gursinsky 2008] Gursinsky, T.; Groebe, D.; Schierhorn, A.; Jaeger, J.; Andreesen, J.R.; Soehling, B. Factors and selenocysteine insertion sequence requirements for the synthesis of selenoproteins from a gram-positive anaerobe in Escherichia coli (2008), Appl. Environ. Microbiol., 74, 1385-1393.
[Haft 2008] Haft, D.H.; Self, W.T. Orphan SelD proteins and selenium-dependent molybdenum hydroxylases (2008), Biol. Direct, 3, 4.
[Xu 2007b] Xu, X.M.; Carlson, B.A.; Zhang, Y.; Mix, H.; Kryukov, G.V.; Glass, R.S.; Berry, M.J.; Gladyshev, V.N.; Hatfield, D.L. New developments in selenium biochemistry: selenocysteine biosynthesis in eukaryotes and archaea (2007), Biol. Trace Elem. Res., 119, 234-241.
[Abe 2008] Abe, K.; Mihara, H.; Nishijima, Y.; Kurokawa, S.; Esaki, N. Functional analysis of two homologous mouse selenophosphate synthetases (2008), Biomed. Res. Trace Elem., 19, 76-79.
[Zhang 2008b] Zhang, Y.; Turanov, A.A.; Hatfield, D.L.; Gladyshev, V.N. In silico identification of genes involved in selenium metabolism: evidence for a third selenium utilization trait (2008), BMC Genomics, 9, 251.
[Itoh 2008] Itoh, Y.; Sekine, S.I.; Matsumoto, E.; Akasaka, R.; Takemoto, C.; Shirouzu, M.; Yokoyama, S. Structure of selenophosphate synthetase essential for selenium incorporation into proteins and RNAs (2008), J. Mol. Biol., 385, 1456-1469.
[Sculaccio 2008] Sculaccio, S.A.; Rodrigues, E.M.; Cordeiro, A.T.; Magalhaes, A.; Braga, A.L.; Alberto, E.E.; Thiemann, O.H. Selenocysteine incorporation in kinetoplastid: selenophosphate synthetase (SELD) from Leishmania major and Trypanosoma brucei (2008), Mol. Biochem. Parasitol., 162, 165-171.
[Furumiya 2007] Furumiya, K.; Kanaya, K.; Tanabe, K.; Tanaka, Y.; Mizutani, T. Active bovine selenophosphate synthetase 2, not having selenocysteine (2007), Mol. Biol. Rep., 35, 541-549.
[Hoffmann 2007] Hoffmann, P.R.; Hoege, S.C.; Li, P.A.; Hoffmann, F.W.; Hashimoto, A.C.; Berry, M.J. The selenoproteome exhibits widely varying, tissue-specific dependence on selenoprotein P for selenium supply (2007), Nucleic Acids Res., 35, 3963-3973.
[Xu 2007c] Xu, X.; Carlson, B.A.; Mix, H.; Zhang, Y.; Saira, K.; Glass, R.S.; Berry, M.J.; Gladyshev, V.N.; Hatfield, D.L. Biosynthesis of selenocysteine on its tRNA in eukaryotes (2007), PLoS Biol., 5, 96-105.
[Yoo 2007] Yoo, M.H.; Xu, X.M.; Turanov, A.A.; Carlson, B.A.; Gladyshev, V.N.; Hatfield, D.L. A new strategy for assessing selenoprotein function: siRNA knockdown/knock-in targeting the 3'-UTR (2007), RNA, 13, 921-929.
[Preabrazhenskaya 2009] Preabrazhenskaya, Y.V.; Kim, I.Y.; Stadtman, T.C. Binding of ATP and its derivatives to selenophosphate synthetase from Escherichia coli (2009), Biochemistry (Moscow), 74, 910-916.
[Wang 2009] Wang, K.T.; Wang, J.; Li, L.F.; Su, X.D. Crystal structures of catalytic intermediates of human selenophosphate synthetase 1 (2009), J. Mol. Biol., 390, 747-759.
[Han 2012] Han, Y.H.; Zhang, Z.W.; Shao, C.; Li, S.; Xu, S.W.; Wang, X.L. The expression of chicken selenoprotein W, selenocysteine-synthase (SecS), and selenophosphate synthetase-1 (SPS-1) in CHO-K1 cells (2012), Biol. Trace Elem. Res., 148, 61-68.
[Yeh 2012] Yeh, M.S.; Huang, C.J.; Guo, C.H.; Liu, K.F.; Tsai, I.H.; Cheng, W. Identification and cloning of a selenophosphate synthetase (SPS) from tiger shrimp, Penaeus monodon, and its transcription in relation to molt stages and following pathogen infection (2012), Dev. Comp. Immunol., 36, 21-30.
[Noinaj 2012] Noinaj, N.; Wattanasak, R.; Lee, D.Y.; Wally, J.L.; Piszczek, G.; Chock, P.B.; Stadtman, T.C.; Buchanan, S.K. Structural insights into the catalytic mechanism of Escherichia coli selenophosphate synthetase (2012), J. Bacteriol., 194, 499-508.
[Stock 2010] Stock, T.; Selzer, M.; Rother, M. In vivo requirement of selenophosphate for selenoprotein synthesis in archaea (2010), Mol. Microbiol., 75, 149-160.
[Faim 2013] Faim, L.M.; Rosa e Silva, I.; Bertacine Dias, M.V.; DMuniz Pereira, H.; Brandao-Neto, J.; Alves da Silva, M.T.; Thiemann, O.H. Crystallization and preliminary X-ray diffraction analysis of selenophosphate synthetases from Trypanosoma brucei and Leishmania major (2013), Acta Crystallogr. Sect. F, 69, 864-867.
[Tobe 2016] Tobe, R.; Carlson, B.A.; Huh, J.H.; Castro, N.P.; Xu, X.M.; Tsuji, P.A.; Lee, S.G.; Bang, J.; Na, J.W.; Kong, Y.Y.; Beaglehole, D.; Southon, E.; Seifried, H.; Tessarollo, L.; Salomon, D.S.; Schweizer, U.; Gladyshev, V.N.; Hatfield, D.L.; Lee, B.J. Selenophosphate synthetase 1 is an essential protein with roles in regulation of redox homoeostasis in mammals (2016), Biochem. J., 473, 2141-2154.
[Kamada 2016] Kamada, S.; Okugochi, T.; Asano, K.; Tobe, R.; Mihara, H.; Nemoto, M.; Inagaki, K.; Tamura, T. A non-radioactive assay for selenophosphate synthetase activity using recombinant pyruvate pyrophosphate dikinase from Thermus thermophilus HB8 (2016), Biosci. Biotechnol. Biochem., 80, 1970-1972.
[Mariotti 2015] Mariotti, M.; Santesmasses, D.; Capella-Gutierrez, S.; Mateo, A.; Arnan, C.; Johnson, R.; D'Aniello, S.; Yim, S.H.; Gladyshev, V.N.; Serras, F.; Corominas, M.; Gabaldon, T.; Guigo, R. Evolution of selenophosphate synthetases: emergence and relocation of function through independent duplications and recurrent subfunctionalization (2015), Genome Res., 25, 1256-1267.
[Preobrazhenskaya 2013] Preobrazhenskaya, Y.V.; Stenko, A.I.; Shvarts, M.V.; Lugovtsev, V.Y. Binding stoichiometry of a recombinant selenophosphate synthetase with one synonymic substitution E197D to a fluorescent nucleotide analog of ATP, TNP-ATP (2013), J. Amino Acids, 2013, 983565.
[Fuessl 2014] Fuessl, M.; Reinders, J.; Oefner, P.J.; Heinze, J.; Schrempf, A. Selenophosphate synthetase in the male accessory glands of an insect without selenoproteins (2014), J. Insect Physiol., 71, 46-51.
[Li 2016] Li, G.; Liu, L.; Li, P.; Chen, L.; Song, H.; Zhang, Y. Gene expression profiling of selenophosphate synthetase 2 knockdown in Drosophila melanogaster (2016), Metallomics, 8, 354-365.
[Oudouhou 2017] Oudouhou, F.; Casu, B.; Dopgwa Puemi, A.S.; Sygusch, J.; Baron, C. Analysis of Novel interactions between components of the selenocysteine biosynthesis pathway, SEPHS1, SEPHS2, SEPSECS, and SECp43 (2017), Biochemistry, 56, 2261-2270 .
[Na 2018] Na, J.; Jung, J.; Bang, J.; Lu, Q.; Carlson, B.A.; Guo, X.; Gladyshev, V.N.; Kim, J.; Hatfield, D.L.; Lee, B.J. Selenophosphate synthetase 1 and its role in redox homeostasis, defense and proliferation (2018), Free Radic. Biol. Med., 127, 190-197 .
[da Silva 2020] da Silva, M.T.A.; Silva, I.R.E.; Faim, L.M.; Bellini, N.K.; Pereira, M.L.; Lima, A.L.; de Jesus, T.C.L.; Costa, F.C.; Watanabe, T.F.; Pereira, H.D.; Valentini, S.R.; Zanelli, C.F.; Borges, J.C.; Dias, M.V.B.; da Cunha, J.P.C.; Mittra, B.; Andrews, N.W.; Thiemann, O.H. Trypanosomatid selenophosphate synthetase structure, function and interaction with selenocysteine lyase (2020), PLoS Negl. Trop. Dis., 14, e0008091 .